Data on one enzyme class from the literature (BRENDA) (part 1 of 6)
Reaction: diphosphate + D-fructose 6-phosphate = phosphate + D-fructose 1,6-bisphosphate

Reaction and mechanism:
- diphosphate + D-fructose 6-phosphate = phosphate + D-fructose 1,6-bisphosphate (Arg423 and Tyr 420 are involved in substrate binding and catalytic mechanism); Entamoeba histolytica [Deng 2000]
- diphosphate + D-fructose 6-phosphate = phosphate + D-fructose 1,6-bisphosphate (Met249 plays a critical role in the binding of fructose 6-phosphate and the stabilization of the transition state); Entamoeba histolytica [Wang 1998]
- diphosphate + D-fructose 6-phosphate = phosphate + D-fructose 1,6-bisphosphate (mechanism); Phaseolus vulgaris [Botha 1987]
- diphosphate + D-fructose 6-phosphate = phosphate + D-fructose 1,6-bisphosphate (random bi bi mechanism); Entamoeba histolytica [Reeves 1976]
- diphosphate + D-fructose 6-phosphate = phosphate + D-fructose 1,6-bisphosphate (random terreactant or rapid equilibrium random bi-ter mechanism); Propionibacterium freudenreichii [Bertagnolli 1984]
- diphosphate + D-fructose 6-phosphate = phosphate + D-fructose 1,6-bisphosphate (rapid equilibrium random mechanism); Propionibacterium freudenreichii subsp. shermanii [Bertagnolli 1986]

Natural substrates and products:
- PFP influences the ability of young, biosynthetically active sugarcane culm tissue to accumulate sucrose but that the equilibrium of the glycolytic intermediates, including the stored sucrose, is restored when ATP-dependent phosphofructokinase and the residual PFP activity is sufficient to sustain the required glycolytic flux as the tissue matures. It suggests a role for PFP in glycolytic carbon flow, which could be rate limiting under conditions of high metabolic activity; Saccharum sp. [Groenewald 2008]
- enzyme is involved in maintaining a pH-gradient in tonoplast by regenerating diphosphate in reverse reaction; Zea mays [Costa dos Santos 2003]
- involved in control of salt stress; Bruguiera sexangula [Suzuki 2005]
- isolation of a 20-bp cis regulatory element from the AtPFPalpha2 5' upstream sequence. This sequence directs the normal expression of this gene in Arabidopsis. When fused to the -46 CaMV35S minimal promoter, this isolated cis element is sufficient to drive the strong expression of the GUS reporter gene in trichomes of Arabidopsis leaves in a manner that is characteristic of AtPFPalpha2 gene expression; Arabidopsis thaliana [Lim 2007]
- diphosphate + D-fructose 6-phosphate -> phosphate + D-fructose 1,6-bisphosphate; Vigna radiata, Entamoeba histolytica, Entamoeba histolytica H200, Entamoeba histolytica DKB, Naegleria fowleri, Naegleria gruberi, Naegleria gruberi B G-6, Naegleria fowleri KVL-, Toxoplasma gondii, Phaseolus coccineus, Sansevieria trifasciata, Cucumis sativus, Acholeplasma laidlawii, Mesoplasma florum, Mesoplasma florum L1, Acholeplasma laidlawii B-PG9, Propionibacterium freudenreichii, Ricinus communis, Glycine max, Triticum aestivum, Spinacia oleracea, Pisum sativum, Zea mays, Solanum tuberosum, Daucus carota, Brassica oleracea, Allium cepa, Persea americana, Acer saccharum, Kalanchoe blossfeldiana, Solanum lycopersicum, Entamoeba histolytica K-9 / ATCC 30015, Alcaligenes sp., Bacteroides fragilis, Cobetia marina [Ashihara 1984, Reeves 1974, Reeves 1976, Mertens 1993, Peng 1992, Kowalczyk 1987, Botha 1986, Kowalczyk 1984, Pollack 1986, Bertagnolli 1984, Bertagnolli 1986, Kombrink 1984a, Macdonald 1986, Kruger 1987, Wong 1988, Kruger 1988, Kobayashi 1992, Stitt 1989, Anderson 1982, Reeves 1982, Sawyer 1977, Macy 1978, Ladror 1991]
- diphosphate + D-fructose 6-phosphate -> phosphate + D-fructose 1,6-bisphosphate (Prevotella copri is able to grow in minimal media containing xylose or hemicelluloses as the sole carbon source. The organism converts C5-sugars via the sedoheptulose-1,7-bisphosphate pathway (SBPP) to connect pentose metabolism with glycolysis. To circumvent the transaldolase reaction, Prevotella copri uses the combined catalysis of a pyrophosphate-dependent phosphofructokinase and a fructose-bisphosphate aldolase); Prevotella copri DSM 18205 [Garschagen 2020]
- diphosphate + D-fructose 6-phosphate -> phosphate + D-fructose 1,6-bisphosphate (the enzyme is required for efficient methanotrophic growth of Methylomicrobium alcaliphilum 20Z); Methylotuvimicrobium alcaliphilum, Methylotuvimicrobium alcaliphilum 20Z [Nguyen 2020]
- diphosphate + D-fructose 6-phosphate -> phosphate + D-fructose 1,6-bisphosphate (the enzyme regulates sucrose metabolism); Saccharum spontaneum [Alamsyah 2020]
- diphosphate + D-fructose 6-phosphate <=> phosphate + D-fructose 1,6-bisphosphate; Propionibacterium freudenreichii subsp. shermanii, Rubrivivax gelatinosus, Rhodospirillum rubrum, Rhodospirillum rubrum S1, Ananas comosus, Spinacia oleracea, Solanum tuberosum, Ricinus communis, Phaseolus vulgaris, Oryza sativa, Triticum aestivum, Giardia intestinalis, Giardia intestinalis Portland-1 / ATCC 30888, Dictyoglomus thermophilum, Dictyoglomus thermophilum Rt46 B.1 [O'Brien 1975, Pfleiderer 1980, Bertagnolli 1986, Wieland Carnal 1979, Rowntree 1992, Kombrink 1984b, Botha 1987, Enomoto 1992, Mahajan 1989, Li 1995, Ding 1999]
- diphosphate + D-fructose 6-phosphate <=> phosphate + D-fructose 1,6-bisphosphate (physiological role of the enzyme); Giardia intestinalis [Wood 2002]
- diphosphate + D-fructose 6-phosphate <=> phosphate + D-fructose 1,6-bisphosphate (regulatory role in glucose metabolism); Ananas comosus, Solanum tuberosum [Tripodi 1997, Teramoto 2000]
- diphosphate + sedoheptulose 7-phosphate -> phosphate + sedoheptulose 1,7-bisphosphate (the pentose phosphate pathway of cellulolytic clostridia relies on pyrophosphate-dependent 6-phosphofructokinase instead of transaldolase); Acetivibrio thermocellus, Pseudoclostridium thermosuccinogenes, Acetivibrio thermocellus DSM 1313 [Koendjbiharie 2020]

Substrates and products:
- ATP, ADP, AMP, CTP, CDP, CMP, UTP, UDP, UMP, GTP, GDP, and GMP at 1 mM as well as polyphosphates (n=3, n=9, n=15 and n=45) at 0.1 mg/ml cannot substitute for diphosphate, D-glucose 6-phosphate, D-glucose 1-phosphate, D-fructose 1-phosphate, D-mannose 6-phosphate, D-ribose 5-phosphate, D-ribose 1-phosphate, or D-erythrose 4-phosphate cannot substitute for D-fructose 6-phosphate as a phosphate acceptor; Methylococcus capsulatus [Reshetnikov 2008]
- D-glucose 6-phosphate, D-glucose1-phosphate, D-fructose1-phosphate, D-mannose6-phosphate, ribose5-phosphate, ribose1-phosphate, and D-erythrose4-phosphate are not effective as the phosphoryl acceptors for the enzyme; Methylosinus trichosporium [Rozova 2012]
- D-glucose 6-phosphate, D-glucose1-phosphate, D-fructose1-phosphate, D-mannose6-phosphate, ribose5-phosphate, ribose1-phosphate, and D-erythrose4-phosphate are not effective as the phosphoryl acceptors for the enzyme. No activity is observed with ribulose 5-phosphate; Methylobacterium nodulans, Methylobacterium nodulans ORS 2060 [Rozova 2012]
- no substrate: ATP; Xanthomonas campestris pv. campestris, Xanthomonas campestris pv. campestris B100 [Frese 2014]
- (polyphosphate)n + D-fructose 6-phosphate <=> (polyphosphate)n-1 + D-fructose 1,6-bisphosphate (75% of activity with diphosphate); Dictyoglomus thermophilum [Ding 1999]
- (polyphosphate)n + D-fructose 6-phosphate <=> (polyphosphate)n-1 + D-fructose 1,6-bisphosphate (n: 12-18); Dictyoglomus thermophilum, Dictyoglomus thermophilum Rt46 B.1 [Ding 1999]
- arsenate + D-fructose 1,6-bisphosphate <=> ?; Entamoeba histolytica, Entamoeba histolytica DKB, Entamoeba histolytica K-9 / ATCC 30015 [Reeves 1976, Reeves 1982]
- arsenate + D-fructose 1,6-bisphosphate <=> ? (no substrates are SO42-, MoO42-, SeO42- or ribulose 1,6-bisphosphate); Propionibacterium freudenreichii subsp. shermanii [O'Brien 1975]
- arsenate + D-fructose 1,6-bisphosphate <=> ? (specific for phosphate or arsenate in the reverse reaction); Acholeplasma laidlawii, Acholeplasma laidlawii B-PG9 [Pollack 1986]
- diphosphate + 2,5-anhydro-D-mannitol 6-phosphate -> phosphate + 2,5-anhydro-D-mannitol 1,6-bisphosphate; Vigna radiata [Bertagnolli 1986]
- diphosphate + 2,5-anhydro-D-mannitol 6-phosphate <=> phosphate + 2,5-anhydro-D-mannitol 1,6-bisphosphate; Propionibacterium freudenreichii subsp. shermanii, Entamoeba histolytica, Entamoeba histolytica K-9 / ATCC 30015 [Bertagnolli 1986, Reeves 1982]
- diphosphate + D-fructose 6-phosphate -> phosphate + D-fructose 1,6-bisphosphate; Bruguiera sexangula, Arabidopsis thaliana, Citrus sinensis, Saccharum hybrid cultivar, Prevotella copri DSM 18205, Saccharum spontaneum, Methylotuvimicrobium alcaliphilum, Methylotuvimicrobium alcaliphilum 20Z [Suzuki 2005, Mustroph 2007, Ferreyra 2006, Groenewald 2007, Garschagen 2020, Alamsyah 2020, Nguyen 2020]
- diphosphate + D-fructose 6-phosphate -> phosphate + D-fructose 1,6-bisphosphate (phosphate cannot replace diphosphate and vice versa); Mesoplasma florum, Mesoplasma florum L1 [Pollack 1986]
- diphosphate + D-fructose 6-phosphate -> phosphate + D-fructose 1,6-bisphosphate (specific for diphosphate as phosphor donor); Vigna radiata, Entamoeba histolytica, Entamoeba histolytica H200, Naegleria fowleri, Naegleria gruberi, Naegleria gruberi B G-6, Naegleria fowleri KVL-, Mesoplasma florum, Mesoplasma florum L1, Ricinus communis, Solanum tuberosum, Propionibacterium freudenreichii [Ashihara 1984, Reeves 1974, Mertens 1993, Pollack 1986, Kombrink 1984a, Kruger 1988, Ladror 1991, Bruchhaus 1996, Wang 1998]
- diphosphate + D-fructose 6-phosphate -> phosphate + D-fructose 1,6-bisphosphate (the enzyme has similar affinity for D-fructose 6-phosphate and sedoheptulose 7-phosphate); Acetivibrio thermocellus, Acetivibrio thermocellus DSM 1313 [Koendjbiharie 2020]
- diphosphate + D-fructose 6-phosphate -> phosphate + D-fructose 1,6-bisphosphate (the enzyme has similar affinity for D-fructose 6-phosphate sedoheptulose 7-phosphate); Pseudoclostridium thermosuccinogenes [Koendjbiharie 2020]
- diphosphate + D-fructose 6-phosphate <=> phosphate + D-fructose 1,6-bisphosphate; Phaseolus coccineus, Cucumis sativus, Glycine max, Pisum sativum, Zea mays, Brassica oleracea, Allium cepa, Persea americana, Acer saccharum, Kalanchoe blossfeldiana, Solanum lycopersicum, Citrus sinensis, Solanum tuberosum, Giardia intestinalis, Arabidopsis thaliana, Saccharum spp., Oryza sativa [Kowalczyk 1987, Botha 1986, Macdonald 1986, Kruger 1987, Kobayashi 1992, Van Praag 2000, Teramoto 2000, Wood 2002, Lim 2009, van der Merwe 2010, Mutuku 2012, Guo 2012]
- diphosphate + D-fructose 6-phosphate <=> phosphate + D-fructose 1,6-bisphosphate (equilibrium lies in forward direction); Dictyoglomus thermophilum, Dictyoglomus thermophilum Rt46 B.1 [Ding 1999]
- diphosphate + D-fructose 6-phosphate <=> phosphate + D-fructose 1,6-bisphosphate (equilibrium lies in reverse direction); Porphyromonas gingivalis [Arimoto 2002]
- diphosphate + D-fructose 6-phosphate <=> phosphate + D-fructose 1,6-bisphosphate (favored anomeric, epimeric and tautomeric form of sugar substrate is the beta-D-fructofuranose); Propionibacterium freudenreichii subsp. shermanii, Vigna radiata [Bertagnolli 1986]
- diphosphate + D-fructose 6-phosphate <=> phosphate + D-fructose 1,6-bisphosphate (no phosphate group exchange reaction between phosphate and diphosphate, or D-fructose 6-phosphate and D-fructose 1,6-bisphosphate in absence of a third substrate; product: arsenate can replace phosphate in the reverse reaction); Entamoeba histolytica, Entamoeba histolytica DKB [Reeves 1976]
- diphosphate + D-fructose 6-phosphate <=> phosphate + D-fructose 1,6-bisphosphate (phosphate cannot replace diphosphate and vice versa; product: arsenate can replace phosphate in the reverse reaction); Acholeplasma laidlawii, Acholeplasma laidlawii B-PG9 [Pollack 1986]
- diphosphate + D-fructose 6-phosphate <=> phosphate + D-fructose 1,6-bisphosphate (product: 1.08 molecules fructose 1,6-bisphosphate formed per consumed molecule of diphosphate); Xanthomonas campestris pv. campestris, Xanthomonas campestris pv. campestris B100 [Frese 2014]
- diphosphate + D-fructose 6-phosphate <=> phosphate + D-fructose 1,6-bisphosphate (ratio forward/reverse reaction: 7:1 without D-fructose 2,6-bisphosphate and 1:1 in the presence of this effector); Daucus carota [Wong 1988]
- diphosphate + D-fructose 6-phosphate <=> phosphate + D-fructose 1,6-bisphosphate (specific for D-fructose 6-phosphate and D-fructose 1,6-bisphosphate); Propionibacterium freudenreichii subsp. shermanii, Rubrivivax gelatinosus, Rhodospirillum rubrum, Rhodospirillum rubrum S1, Dictyoglomus thermophilum, Dictyoglomus thermophilum Rt46 B.1, Thermoproteus tenax [O'Brien 1975, Pfleiderer 1980, Ding 1999, Siebers 2001]
- diphosphate + D-fructose 6-phosphate <=> phosphate + D-fructose 1,6-bisphosphate (specific for diphosphate as phosphor donor); Amycolatopsis methanolica, Toxoplasma gondii, Sansevieria trifasciata, Propionibacterium freudenreichii, Propionibacterium freudenreichii subsp. shermanii, Rubrivivax gelatinosus, Rhodospirillum rubrum, Rhodospirillum rubrum S1, Vigna radiata, Ananas comosus, Spinacia oleracea, Solanum tuberosum, Ricinus communis, Triticum aestivum, Daucus carota, Oryza sativa, Entamoeba histolytica, Entamoeba histolytica K-9 / ATCC 30015, Giardia intestinalis, Giardia intestinalis Portland-1 / ATCC 30888, Brassica nigra, Hexamita inflata, Porphyromonas gingivalis, Treponema pallidum, Thermoproteus tenax [Alves 2001, Peng 1992, Kowalczyk 1987, Kowalczyk 1984, Bertagnolli 1984, O'Brien 1975, Pfleiderer 1980, Bertagnolli 1986, Wieland Carnal 1979, Rowntree 1992, Kombrink 1984b, Kruger 1987, Wong 1988, Enomoto 1992, Mahajan 1989, Stitt 1989, Anderson 1982, Reeves 1982, Li 1995, Phillips 1995, Theodorou 1996, Phillips 1997, Tripodi 1997, Deng 2000, Theodorou 2001]

Enzyme: EC 2.7.1.90: diphosphate-fructose-6-phosphate 1-phosphotransferase.
Class: Transferases > Transferring phosphorus-containing groups > Phosphotransferases with an alcohol group as acceptor
Synonyms: 6-phosphofructokinase (pyrophosphate), AtPFPalpha2, diphosphate-D-fructose-6-phosphate 1-phosphotransferase, FBPase, fructose 1,6-bisphosphatase, inorganic pyrophosphate-dependent phosphofructokinase, inorganic pyrophosphate-phosphofructokinase, PFP, phosphotransferase, pyrophosphate-D-fructose 6-phosphate 1-, PPi-dependent 6-phosphofructokinase, PPi-dependent phosphofructokinase, PPi-PFK, pyrophosphate D-fructose-6-phosphate 1-phosphotransferase, pyrophosphate-D-fructose 6-phosphate 1-phosphotransferase, pyrophosphate-D-fructose 6-phosphate phosphotransferase, pyrophosphate-dependent 6-phosphofructokinase, pyrophosphate-dependent fructose-6-phosphate 1-phosphotransferase, pyrophosphate-dependent phosphofructo-1-kinase, pyrophosphate-dependent phosphofructokinase, pyrophosphate-fructose-6-phosphate-phosphotransferase, pyrophosphate: D-fructose-6-phosphate 1-phosphotransferase, pyrophosphate: fructose 6-phosphate 1-phosphotransferase, pyrophosphate: fructose-6-phosphate 1-phosphotransferase, pyrophosphate:D-fructose-6-phosphate 1-phosphotransferase, pyrophosphate:fructose 6-phosphate 1-phosphotransferase, pyrophosphate:fructose-6-phosphate 1-phosphotransferase
BRENDA pathways: glycolysis
KEGG pathways: Biosynthesis of secondary metabolites; Fructose and mannose metabolism; Glycolysis / Gluconeogenesis; Microbial metabolism in diverse environments; Pentose phosphate pathway
MetaCyc pathways: glycolysis IV; pentose phosphate pathway (non-oxidative branch) II
Protein:
- Entamoeba histolytica, Entamoeba histolytica H200, Musa cavendishii, no activity in Acanthamoeba castellani, no activity in Acanthamoeba castellani NEFF, Toxoplasma gondii, Sansevieria trifasciata, Cucumis sativus, Acholeplasma laidlawii, Acholeplasma laidlawii B-PG9, Mesoplasma florum, Mesoplasma florum L1, no activity in Mycoplasma gallisepticum S6, no activity in Spiroplasma floricola, no activity in Spiroplasma floricola 23-6, Propionibacterium freudenreichii, Propionibacterium freudenreichii subsp. shermanii, no activity in Rhodopseudomonas capsulata, no activity in Rhodopseudomonas capsulata Kb1, no activity in Rhodopseudomonas palustris, no activity in Rhodopseudomonas palustris 1a1, no activity in Rhodopseudomonas sphaeroides, no activity in Rhodopseudomonas viridis, Rhodospirillum rubrum, Rhodospirillum rubrum S1, Rubrivivax gelatinosus, Ananas comosus, Spinacia oleracea, Acer saccharum, Allium cepa, Daucus carota, Kalanchoe blossfeldiana, Persea americana, Pisum sativum, Solanum tuberosum, Triticum aestivum, Zea mays, Entamoeba histolytica K-9 / ATCC 30015, Alcaligenes sp., Bacteroides fragilis, Cobetia marina, Giardia intestinalis, Giardia intestinalis Portland-1 / ATCC 30888, Brassica nigra, Hexamita inflata, Dictyoglomus thermophilum, Dictyoglomus thermophilum Rt46 B.1, Treponema pallidum, Thermoproteus tenax, Arabidopsis thaliana, Saccharum hybrid cultivar, Saccharum sp., Methylococcus capsulatus, Methylosinus trichosporium, Methylotuvimicrobium alcaliphilum, Methylotuvimicrobium alcaliphilum 20Z, Pseudoclostridium thermosuccinogenes [Reeves 1974, Turner 2003, Mertens 1993, Peng 1992, Kowalczyk 1987, Botha 1986, Kowalczyk 1984, Pollack 1986, Bertagnolli 1984, O'Brien 1975, Pfleiderer 1980, Wieland Carnal 1979, Rowntree 1992, Kruger 1987, Wong 1988, Stitt 1989, Reeves 1982, Sawyer 1977, Macy 1978, Ladror 1991, Li 1995, Phillips 1995, Theodorou 1996, Phillips 1997, Tripodi 1997]
- further papers [Wang 1998, Ding 1999, Deng 2000, Theodorou 2001, Roberson 2001, Siebers 2001, Wood 2002, Saavedra 2005, Costa dos Santos 2003, Mustroph 2007, Groenewald 2007, Groenewald 2008, Reshetnikov 2008, Lim 2009, Rozova 2012, Rozova 2010, Koendjbiharie 2020]
- 2 enzyme forms; Phaseolus coccineus [Kowalczyk 1987]
- B G-6-strain; Naegleria gruberi, Naegleria gruberi B G-6 [Mertens 1993]
- DKB-strain; Entamoeba histolytica, Entamoeba histolytica DKB [Reeves 1976]
- Japonica cv. Koshihikari; Oryza sativa [Enomoto 1992]
- KVL-strain; Naegleria fowleri, Naegleria fowleri KVL- [Mertens 1993]
- L. cv. Nantes Duke; Daucus carota [Kovacs 2007]
- Quality Protein Maize; Zea mays [Guo 2012]
- commercial product; subspecies of Propionibacterium freudenreichii; Propionibacterium freudenreichii subsp. shermanii [Bertagnolli 1986]
- cv. Danshaku; Solanum tuberosum [Teramoto 2000]
- cv. Mandarin; Glycine max [Macdonald 1986]
- cv. Maris Piper; Solanum tuberosum [Rowntree 1992]
- cv. Record; Solanum tuberosum [Kruger 1988]
- cv. Shamouti; Citrus sinensis [Van Praag 2000]
- cv. Super First; Solanum lycopersicum [Kobayashi 1992]
- cv. Top Crop; Phaseolus vulgaris [Botha 1987]
- cv. WH-157; Triticum aestivum [Mahajan 1989]
- ecotype Columbia; Arabidopsis thaliana [Lim 2007]
- hybrid variety NCo310; Saccharum spp. [van der Merwe 2010]
- lines 2F18-7-32 and 2F21-21-29; Oryza sativa [Mutuku 2012]
- mung bean; Vigna radiata [Kruger 1987, Anderson 1982]
- mung bean; commercial product; i.e. Phaseolus aureus; Vigna radiata [Bertagnolli 1986]
- mung bean; i.e. Phaseolus mungo or Vigna mungo; Vigna radiata [Ashihara 1984]
- not induced by 0.1 M NaCl; Bruguiera sexangula [Suzuki 2005]
- var. Hale; Ricinus communis [Kombrink 1984a, Kombrink 1984b, Kruger 1987]
- var. Russett; Solanum tuberosum [Podesta 2003]
- var. Valencia late; Citrus sinensis [Ferreyra 2006]
- var. botrytis; Brassica oleracea [Kruger 1987]
- A0A2K2FKR3; Acetivibrio thermocellus, Acetivibrio thermocellus DSM 1313 [Koendjbiharie 2020]
- MEALZ_0266 (G4SW45); Methylotuvimicrobium alcaliphilum, Methylotuvimicrobium alcaliphilum 20Z [Nguyen 2020]
- PFKa (F2YQ40), PFKb (F2YQ39) (F2YQ40, i.e. alpha-subunit, F2YQ39, i.e. beta-subunit); Rhaphiolepis bibas [Qin 2014]
- pfp (B0RP51); Xanthomonas campestris pv. campestris, Xanthomonas campestris pv. campestris B100 [Frese 2014]
- pfp (B8IF02); Methylobacterium nodulans, Methylobacterium nodulans ORS 2060 [Rozova 2012]
- pfp (D1P9L6); Prevotella copri DSM 18205 [Garschagen 2020]
- pfp (Q59126) (enzyme is completely replaced by an ATP-dependent phosphofructokinase, when cells grow on only one C1-carbon source, e.g. methanol); Amycolatopsis methanolica [Alves 2001]
- pfp (Q9FAF8); Porphyromonas gingivalis [Arimoto 2002]
- PFP-ALPHA1 (Q9SYP2) (and Q9C9K3 and Q8W4M5 and F4JGR5 Q9SYP2 i.e. subunit alpha1, Q9C9K3 i.e. subunit alpha2, Q8W4M5, i.e. subunit beta1, F4JGR5 i.e. subunit beta2); Arabidopsis thaliana, Arabidopsis thaliana Col-0 [Lim 2014]
- PFPA4 (R9TFH5) (subunit alpha); Oryza sativa [Mustroph 2013]
- PFPalpha (A1E380), PFPbeta (A1E381) (A1E380: alpha subunit PFPalpha, A1E381: beta-subunit PFPbeta); Saccharum spontaneum [Alamsyah 2020]
- PPi-PFK (Q27651); Entamoeba histolytica [Bruchhaus 1996]

References:
[Ashihara 1984] Ashihara, H.; Stupavska, S. Comparison of activities and properties of pyrophosphate- and adenosine triphosphate-dependent phosphofructokinases of black gram (Phaseolus mungo) seeds (1984), J. Plant Physiol., 116, 241-252.
[Reeves 1974] Reeves, R.E.; South, D.J.; Blytt, H.J.; Warren, L.G. Pyrophosphate:D-fructose 6-phosphate 1-phosphotransferase. A new enzyme with the glycolytic function of 6-phosphofructokinase (1974), J. Biol. Chem., 249, 7737-7741.
[Alves 2001] Alves, A.M.; Euverink, G.J.; Santos, H.; Dijkhuizen, L. Different physiological roles of ATP- and PP(i)-dependent phosphofructokinase isoenzymes in the methylotrophic actinomycete Amycolatopsis methanolica (2001), J. Bacteriol., 183, 7231-7240.
[Turner 2003] Turner, W.L.; Plaxton, W.C. Purification and characterization of pyrophosphate- and ATP-dependent phosphofructokinases from banana fruit (2003), Planta, 217, 113-121.
[Reeves 1976] Reeves, R.E.; Serrano, R.; South, D.J. 6-Phosphofructokinase (pyrophosphate). Properties of the enzyme from Entamoeba histolytica and its reaction mechanism (1976), J. Biol. Chem., 251, 2958-2962.
[Mertens 1993] Mertens, E.; De Jonckheere, J.; Van Schaftingen, E. Pyrophosphate-dependent phosphofructokinase from the amoeba Naegleria fowleri, an AMP-sensitive enzyme (1993), Biochem. J., 292, 797-803.
[Peng 1992] Peng, Z.Y.; Mansour, T.E. Purification and properties of a pyrophosphate-dependent phosphofructokinase from Toxoplasma gondii (1992), Mol. Biochem. Parasitol., 54, 223-230.
[Kowalczyk 1987] Kowalczyk, S. The characteristics of pyrophosphate: D-D-fructose-6-phosphate 1-phosphotransferases from Sansevieria trifasciata leaves and Phaseolus coccineus stems (1987), Acta Biochim. Pol., 34, 253-268.
[Botha 1986] Botha, F.C.; Small, J.G.C.; De Vries, C. Isolation and characterization of pyrophosphate:D-D-fructose-6-phosphate 1-phosphotransferase from cucumber seeds (1986), Plant Cell Physiol., 27, 1285-1295.
[Kowalczyk 1984] Kowalczyk, S.; Januszewska, B.; Cymerska, E.; Maslowski, P. The occurence of inorganic pyrophosphate;D-D-fructose-6-phosphate 1-phosphotransferase in higher plants. I. Initial characterization of partially purified enzyme from Sanseviera trifasciata leaves (1984), Physiol. Plant., 60, 31-37.
[Pollack 1986] Pollack, J.D.; Williams, M.V. PPi-dependent phosphofructotransferase (phosphofructokinase) activity in the mollicutes (mycoplasma) Acholeplasma laidlawii (1986), J. Bacteriol., 165, 53-60.
[Bertagnolli 1984] Bertagnolli, B.L.; Cook, P.F. Kinetic mechanism of pyrophosphate-dependent phosphofructokinase from Propionibacterium freudenreichii (1984), Biochemistry, 23, 4101-4108.
[O'Brien 1975] O'Brien, W.E.; Bowien, S.; Wood, H.G. Isolation and characterization of a pyrophosphate-dependent phosphofructokinase from Propionibacterium shermanii (1975), J. Biol. Chem., 250, 8690-8695.
[Pfleiderer 1980] Pfleiderer, C.; Klemme, J.H. Pyrophosphate-dependent D-D-fructose-6-phosphate-phosphotransferase in Rhodospirillaceae (1980), Z. Naturforsch. C, 35c, 229-238.
[Bertagnolli 1986] Bertagnolli, B.L.; Younathan, E.S.; Voll, R.J.; Pittman, C.E.; Cook, P.F. Carbohydrate substrate specificity of bacterial and plant pyrophosphate-dependent phosphofructokinases (1986), Biochemistry, 25, 4674-4681.
[Kombrink 1984a] Kombrink, E.; Kruger, N.J. Inhibition by metabolic intermediates of pyrophosphate:D-fructose 6-phosphate phosphotransferase from germinating castor bean endosperm (1984), Z. Pflanzenphysiol., 114, 443-453.
[Wieland Carnal 1979] Wieland Carnal, N.; Black, C.C. Pyrophosphate-dependent 6-phosphofructokinase, a new glycolytic enzyme in pineapple leaves (1979), Biochem. Biophys. Res. Commun., 86, 20-26.
[Rowntree 1992] Rowntree, E.G.; Kruger, N.J. Inhibition of pyrophosphate:D-fructose-6-phosphate 1-phosphotransferase by imidodiphosphate (1992), Plant Sci., 86, 183-189.
[Kombrink 1984b] Kombrink, E.; Kruger, N.J.; Beevers, H. Kinetic properties of pyrophosphate:D-fructose-6-phosphate phosphotransferase from germinating castor bean endosperm (1984), Plant Physiol., 74, 395-401.
[Macdonald 1986] Macdonald, F.D.; Preiss, J. The subcellular location and characteristics of pyrophosphate-D-fructose-6-phosphate 1-phosphotransferase from suspension cultured cells of soybean (1986), Planta, 167, 240-245.
[Botha 1987] Botha, F.C.; Small, J.G.C.; Burger, A.L. Characterization of pyrophosphate dependent phosphofructokinase from germinating bean seeds (1987), Plant Sci., 51, 151-157.
[Kruger 1987] Kruger, N.J.; Dennis, D.T. Molecular properties of pyrophosphate:D-fructose-6-phosphate phosphotransferase from potato tuber (1987), Arch. Biochem. Biophys., 256, 273-279.
[Wong 1988] Wong, J.H.; Kang, T.; Buchanan, B.B. A novel pyrophosphate D-fructose-6-phosphate 1-phosphotransferase from carrot roots. Relation to PFK from the same source (1988), FEBS Lett., 238, 405-410.
[Kruger 1988] Kruger, N.J.; Hammond, J.B.W. Molecular comparison of pyrophosphate- and ATP-dependent D-fructose 6-phosphate 1-phosphotransferase from potato tuber (1988), Plant Physiol., 86, 645-648.
[Enomoto 1992] Enomoto, T.; Ohyama, H.; Kodama, M. Purification and characterization of pyrophosphate: D-D-fructose 6-phosphate 1-phosphotransferase from rice seedlings (1992), Biosci. Biotechnol. Biochem., 56, 251-255.
[Kobayashi 1992] Kobayashi, M.; Funane, K.; Ohya, S.; Torikoshi, H.; Kurogi, M.; Ishiuchi, D. Pyrophosphate-dependent phosphofructokinase: its oligomeric froms in mature green tomato fruit (1992), Biosci. Biotechnol. Biochem., 56, 54-57.
[Mahajan 1989] Mahajan, R.; Singh, R. Properties of pyrophosphate:D-fructose-6-phosphate phosphotransferase from endosperm of developing wheat (Triticum aestivum L.) grains (1989), Plant Physiol., 91, 421-426.
[Stitt 1989] Stitt, M. Product inhibition of potato tuber pyrophosphate:D-fructose-6-phosphate phosphotransferase by phosphate and pyrophosphate (1989), Plant Physiol., 89, 628-633.
[Anderson 1982] Anderson, R.L.; Sabularse, D.C. Inorganic pyrophosphate: D-D-fructose-6-phosphate 1-phosphotransferase from mung bean (1982), Methods Enzymol., 90, 91-97.
[Reeves 1982] Reeves, R.E.; Lobelle-Rich, P.; Eubank, W.B. 6-Phosphofructokinase (pyrophosphate) from Entamoeba histolytica (1982), Methods Enzymol., 90, 97-102.
[Sawyer 1977] Sawyer, W.H.; Baumann, P.; Baumann, L. Pathways of D-D-fructose and D-glucose catabolism in marine species of Alcaligenes, Pseudomonas marina, and Alteromonas communis (1977), Arch. Microbiol., 112, 169-172.
[Macy 1978] Macy, J.M.; Lungdahl, L.G.; Gottschalk, G. Pathway of succinate and propionate formation in Bacteroides fragilis (1978), J. Bacteriol., 134, 84-91.
[Ladror 1991] Ladror, U.S.; Gollapudi, L.; Tripathi, R.L.; Latshaw, S.P.; Kemp, R.G. Cloning, sequencing, and expression of pyrophosphate-dependent phosphofructokinase from Propionibacterium freudenreichii (1991), J. Biol. Chem., 266, 16550-16555.
[Li 1995] Li, Z.; Phillips, N.F.B. Pyrophosphate-dependent phosphofructokinase from Giardia lamblia: purification and characterization (1995), Protein Expr. Purif., 6, 319-328.
[Phillips 1995] Phillips, N.F.; Li, Z. Kinetic mechanism of pyrophosphate-dependent phosphofructokinase from Giardia lamblia (1995), Mol. Biochem. Parasitol., 73, 43-51.
[Theodorou 1996] Theodorou, M.E.; Plaxton, W.C. Purification and characterization of pyrophosphate-dependent phosphofructokinase from phosphate-starved Brassica nigra suspension cells (1996), Plant Physiol., 112, 343-351.
[Bruchhaus 1996] Bruchhaus, I.; Jacobs, T.; Denart, M.; Tannich, E. Pyrophosphate-dependent phosphofructokinase of Entamoeba histolytica: molecular cloning, recombinant expression and inhibition by pyrophosphate analogs (1996), Biochem. J., 316, 57-63.
[Phillips 1997] Phillips, N.F.B.; Li, Z.; Lindmark, D.G. Isolation of a pyrophosphate-dependent phosphofructokinase from Hexamita inflata (1997), Mol. Biochem. Parasitol., 90, 377-380.
[Tripodi 1997] Tripodi, K.E.J.; Podesta, F.E. Purification and structural and kinetic characterization of the pyrophosphate:fructose-6-phosphate 1-phosphotransferase from the Crassulacean acid metabolism plant, pineapple (1997), Plant Physiol., 113, 779-786.
[Wang 1998] Wang, X.; Deng, Z.; Kemp, R.G. An essential methionine residue involved in substrate binding by phosphofructokinases (1998), Biochem. Biophys. Res. Commun., 250, 466-468.
[Ding 1999] Ding, Y.H.; Ronimus, R.S.; Morgan, H.W. Purification and properties of the pyrophosphate-dependent phosphofructokinase from Dictyoglomus thermophilum Rt46 B.1 (1999), Extremophiles, 3, 131-137.
[Deng 2000] Deng, Z.; Wang, X.; Kemp, R.G. Site-directed mutagenesis of the fructose 6-phosphate binding site of the pyrophosphate-dependent phosphofructokinase of Entamoeba histolytica (2000), Arch. Biochem. Biophys., 380, 56-62.
[Van Praag 2000] Van Praag, E.; Tzur, A.; Zehavi, U.; Goren, R. Effect of buffer solutions on activation of Shamouti orange pyrophosphate-dependent phosphofructokinase by fructose 2,6-bisphosphate (2000), IUBMB Life, 49, 149-152.
[Teramoto 2000] Teramoto, M.; Koshiishi, C.; Ashihara, H. Wound-induced respiration and pyrophosphate:fructose-6-phosphate phosphotransferase in potato tubers (2000), Z. Naturforsch. C, 55, 953-956.
[Theodorou 2001] Theodorou, M.E.; Kruger, N.J. Physiological relevance of fructose 2,6-bisphosphate in the regulation of spinach leaf pyrophosphate:fructose 6-phosphate 1-phosphotransferase (2001), Planta, 213, 147-157.
[Arimoto 2002] Arimoto, T.; Ansai, T.; Yu, W.; Turner, A.J.; Takehara, T. Kinetic analysis of PPi-dependent phosphofructokinase from Porphyromonas gingivalis (2002), FEMS Microbiol. Lett., 207, 35-38.
[Roberson 2001] Roberson, R.S.; Ronimus, R.S.; Gephard, S.; Morgan, H.W. Biochemical characterization of an active pyrophosphate-dependent phosphofructokinase from Treponema pallidum (2001), FEMS Microbiol. Lett., 194, 257-260.
[Siebers 2001] Siebers, B.; Hensel, R. Pyrophosphate-dependent phosphofructokinase from Thermoproteus tenax (2001), Methods Enzymol., 331, 54-62.
[Wood 2002] Wood, S.M.; King, S.P.; Kuzma, M.M.; Blakeley, S.D.; Newcomb, W.; Dennis, D.T. Pyrophosphate-dependent fructose-6-phosphate 1-phosphotransferase overexpression in transgenic tobacco: physiological and biochemical analysis of source and sink tissues (2002), Can. J. Bot., 80, 983-992.
[Podesta 2003] Podesta, F.E.; Plaxton, W.C. Fluorescence study of ligand binding to potato tuber pyrophosphate-dependent phosphofructokinase: evidence for competitive binding between fructose-1,6-bisphosphate and fructose-2,6-bisphosphate (2003), Arch. Biochem. Biophys., 414, 101-107.
[Saavedra 2005] Saavedra, E.; Encalada, R.; Pineda, E.; Jasso-Chavez, R.; Moreno-Sanchez, R. Glycolysis in Entamoeba histolytica. Biochemical characterization of recombinant glycolytic enzymes and flux control analysis (2005), FEBS J., 272, 1767-1783.
[Suzuki 2005] Suzuki, M.; Hashioka, A.; Mimura, T.; Ashihara, H. Salt stress and glycolytic regulation in suspension-cultured cells of the mangrove tree, Bruguiera sexangula (2005), Physiol. Plant., 123, 246-253.
[Costa dos Santos 2003] Costa dos Santos, A.; Seixas da-Silva, W.; de Meis, L.; Galina, A. Proton transport in maize tonoplasts supported by fructose-1,6-bisphosphate cleavage. Pyrophosphate-dependent phosphofructokinase as a pyrophosphate-regenerating system (2003), Plant Physiol., 133, 885-892.
[Mustroph 2007] Mustroph, A.; Sonnewald, U.; Biemelt, S. Characterisation of the ATP-dependent phosphofructokinase gene family from Arabidopsis thaliana (2007), FEBS Lett., 581, 2401-2410.
[Ferreyra 2006] Ferreyra, M.L.; Perotti, V.; Figueroa, C.M.; Garran, S.; Anderson, P.C.; Vazquez, D.; Iglesias, A.A.; Podesta, F.E. Carbohydrate metabolism and fruit quality are affected in frost-exposed Valencia orange fruit (2006), Physiol. Plant., 128, 224-236.
[Lim 2007] Lim, H.M.; Cho, J.I.; Lee, S.; Cho, M.H.; Bhoo, S.H.; An, G.; Hahn, T.R.; Jeon, J.S. Identification of a 20-bp regulatory element of the Arabidopsis pyrophosphate:fructose-6-phosphate 1-phosphotransferase alpha2 gene that is essential for expression (2007), Plant Cell Rep., 26, 683-692.
[Kovacs 2007] Kovacs, G.; Sorvari, S.; Scott, P.; Toldi, O. Pyrophosphate:fructose 6-phosphate 1-phosphotransferase is involved in the mobilization of sugar reserves in the taproots of cold- and drought-stressed carrot plants (2007), Acta Agron. Hung., 55, 71-82.
[Groenewald 2007] Groenewald, J.H.; Botha, F.C. Molecular and kinetic characterisation of sugarcane pyrophosphate: fructose-6-phosphate 1-phosphotransferase and its possible role in the sucrose accumulation phenotype (2007), Funct. Plant Biol., 34, 517-525.
[Groenewald 2008] Groenewald, J.H.; Botha, F.C. Down-regulation of pyrophosphate: fructose 6-phosphate 1-phosphotransferase (PFP) activity in sugarcane enhances sucrose accumulation in immature internodes (2008), Transgenic Res., 17, 85-92.
[Reshetnikov 2008] Reshetnikov, A.S.; Rozova, O.N.; Khmelenina, V.N.; Mustakhimov, I.I.; Beschastny, A.P.; Murrell, J.C.; Trotsenko, Y.A. Characterization of the pyrophosphate-dependent 6-phosphofructokinase from Methylococcus capsulatus Bath (2008), FEMS Microbiol. Lett., 288, 202-210.
[Lim 2009] Lim, H.; Cho, M.H.; Jeon, J.S.; Bhoo, S.H.; Kwon, Y.K.; Hahn, T.R. Altered expression of pyrophosphate: fructose-6-phosphate 1-phosphotransferase affects the growth of transgenic Arabidopsis plants (2009), Mol. Cells, 27, 641-649.
[van der Merwe 2010] van der Merwe, M.J.; Groenewald, J.H.; Stitt, M.; Kossmann, J.; Botha, F.C. Downregulation of pyrophosphate: D-fructose-6-phosphate 1-phosphotransferase activity in sugarcane culms enhances sucrose accumulation due to elevated hexose-phosphate levels (2010), Planta, 231, 595-608.
[Rozova 2012] Rozova, O.N.; Khmelenina, V.N.; Trotsenko, Y.A. Characterization of recombinant PPi-dependent 6-phosphofructokinases from Methylosinus trichosporium OB3b and Methylobacterium nodulans ORS 2060 (2012), Biochemistry (Moscow), 77, 288-295.
[Mutuku 2012] Mutuku, J.; Nose, A. High activities and mRNA expression of pyrophosphate-fructose-6-phosphate-phosphotransferase and 6-phosphofructokinase are induced as a response to Rhizoctonia solani infection in rice leaf sheaths (2012), Physiol. Mol. Plant Pathol., 77, 41-51.
[Guo 2012] Guo, X.; Ronhovde, K.; Yuan, L.; Yao, B.; Soundararajan, M.P.; Elthon, T.; Zhang, C.; Holding, D.R. Pyrophosphate-dependent fructose-6-phosphate 1-phosphotransferase induction and attenuation of Hsp gene expression during endosperm modification in quality protein maize (2012), Plant Physiol., 158, 917-929.
[Rozova 2010] Rozova, O.N.; Khmelenina, V.N.; Vuilleumier, S.; Trotsenko, Y.A. Characterization of recombinant pyrophosphate-dependent 6-phosphofructokinase from halotolerant methanotroph Methylomicrobium alcaliphilum 20Z (2010), Res. Microbiol., 161, 861-868.
[Frese 2014] Frese, M.; Schatschneider, S.; Voss, J.; Vorhoelter, F.J.; Niehaus, K. Characterization of the pyrophosphate-dependent 6-phosphofructokinase from Xanthomonas campestris pv. campestris (2014), Arch. Biochem. Biophys., 546, 53-63.
[Mustroph 2013] Mustroph, A.; Stock, J.; Hess, N.; Aldous, S.; Dreilich, A.; Grimm, B. Characterization of the phosphofructokinase gene family in rice and its expression under oxygen deficiency stress (2013), Front. Plant Sci., 4, 125.
[Lim 2014] Lim, H.; Cho, M.; Bhoo, S.; Hahn, T. Pyrophosphate: Fructose-6-phosphate 1-phosphotransferase is involved in the tolerance of Arabidopsis seedlings to salt and osmotic stresses (2014), In Vitro Cell. Dev. Biol. Plant, 50, 84-91.
[Qin 2014] Qin, Q.; Kaas, Q.; Wu, W.; Lin, F.; Lai, Q.; Zhu, Z. Characterisation of the subunit genes of pyrophosphate-dependent phosphofructokinase from loquat (Eriobotrya japonica Lindl.) (2014), Tree Genet. Genomes, 10, 1465-1476.
[Garschagen 2020] Garschagen, L.S.; Franke, T.; Deppenmeier, U. An alternative pentose phosphate pathway in human gut bacteria for the degradation of C5 sugars in dietary fibers (2020), FEBS J., 288, 1839-1858 .
[Alamsyah 2020] Alamsyah, F.; Widyasari, W.; Suhandono, S. Characterization of pyrophosphate-dependent phosphofructokinase alpha-subunit gene from sugarcane showing gene without intron (2020), IOP Conf. Ser. Earth Environ. Sci., 457, 012078 .
[Koendjbiharie 2020] Koendjbiharie, J.G.; Hon, S.; Pabst, M.; Hooftman, R.; Stevenson, D.M.; Cui, J.; Amador-Noguez, D.; Lynd, L.R.; Olson, D.G.; van Kranenburg, R. The pentose phosphate pathway of cellulolytic clostridia relies on 6-phosphofructokinase instead of transaldolase (2020), J. Biol. Chem., 295, 1867-1878 .
[Nguyen 2020] Nguyen, A.D.; Nam, G.; Kim, D.; Lee, E.Y. Metabolic role of pyrophosphate-linked phosphofructokinase pfk for C1 assimilation in Methylotuvimicrobium alcaliphilum 20Z (2020), Microb. Cell Fact., 19, 131 .